CCRL2 (Homo sapiens): relations recorded in Comparative Toxicogenomics Database
Gene-to-gene relations here were derived automatically, often by joining two papers through a shared chemical. They need not mean that one gene acts on the other.

CCRL2 is affected by 2,2',4,4'-Tetrabromodiphenyl ether [PMID 23146750, 27291303]; Arsenic [PMID 16835338]; CGP 52608 [PMID 28238834]; O-methyleugenol [PMID 32234424]; aflatoxin B1 [PMID 22100608, 27153756]; all-trans-retinoic acid [PMID 33167477]; alpha phellandrene [PMID 25075043]; benzo[a]pyrene [PMID 27901495, 32234424]; butanal [PMID 26079696]; cadmium atom [PMID 35301059]; cyclosporin A [PMID 20106945, 23958496]; hydrogen peroxide [PMID 20044591]; methotrexate [PMID 24449571]; nickel atom [PMID 24768652, 25583101]; ozone [PMID 35430440]; phenobarbital [PMID 19159669]; quercitrin [PMID 25193878]; sodium arsenite [PMID 29301061, 36209798]; temozolomide [PMID 31758290]; triclosan [PMID 30510588].
CCRL2 is in a complex with RORA.